Organisms with evidence: Trichoderma brevicompactum, Trichoderma arundinaceum, Fusarium sporotrichioides, Fusarium graminearum, Fusarium graminearum GZ3639
Source: MetaCyc
The source copy stores no step order; order and directions below are inferred from shared metabolites.

Steps:
1. (2E,6E)-farnesyl diphosphate => trichodiene + diphosphate (EC 4.2.3.6)
   enzyme: trichodiene synthase [Trichoderma brevicompactum], encoded by tri5 (F4MJM0)
   enzyme: trichodiene synthase [Trichoderma arundinaceum], encoded by tri5 (G0LES5)
   enzyme: trichodiene synthase, gene not recorded (protein trichodiene synthase monomer); cofactors: Mg2+
   enzyme: trichodiene synthase [Fusarium sporotrichioides], encoded by TRI5
2. trichodiene + a reduced [NADPH-hemoprotein reductase] + oxygen => 2-hydroxytrichodiene + an oxidized [NADPH-hemoprotein reductase] + H2O (EC 1.14.14.-)
   enzyme: trichodiene 2-hydroxylase [Fusarium sporotrichioides], encoded by Tri4 (Q12612)
   enzyme: trichodiene 2-hydroxylase [Trichoderma arundinaceum], encoded by tri4 (G0KYB2)
   enzyme: trichodiene 2-hydroxylase [Gibberella zeae], encoded by Tri4 (Q9C1B0)
3. 2-hydroxytrichodiene + a reduced [NADPH-hemoprotein reductase] + oxygen => 12,13-epoxy-9,10-trichoene-2-ol + an oxidized [NADPH-hemoprotein reductase] + H2O (EC 1.14.14.-)
   enzyme: 2-hydroxytrichodiene 12,13-epoxidase [Trichoderma arundinaceum], encoded by tri4 (G0KYB2)
   enzyme: 2-hydroxytrichodiene 12,13-epoxidase [Fusarium sporotrichioides], encoded by Tri4 (Q12612)
   enzyme: 2-hydroxytrichodiene 12,13-epoxidase [Gibberella zeae], encoded by Tri4 (Q9C1B0)
4. 12,13-epoxy-9,10-trichoene-2-ol + a reduced [NADPH-hemoprotein reductase] + oxygen => isotrichodiol + an oxidized [NADPH-hemoprotein reductase] + H2O (EC 1.14.14.-)
   enzyme: 12,13-epoxy-9,10-trichoene-2-ol 11-hydroxylase [Gibberella zeae], encoded by Tri4 (Q9C1B0)
   enzyme: 12,13-epoxy-9,10-trichoene-2-ol 11-hydroxylase [Trichoderma arundinaceum], encoded by tri4 (G0KYB2)
   enzyme: 12,13-epoxy-9,10-trichoene-2-ol 11-hydroxylase [Fusarium sporotrichioides], encoded by Tri4 (Q12612)
5. isotrichodiol + a reduced [NADPH-hemoprotein reductase] + oxygen => isotrichotriol + an oxidized [NADPH-hemoprotein reductase] + H2O (EC 1.14.14.-)
   enzyme: isotrichodiol 3-hydroxylase [Gibberella zeae], encoded by Tri4 (Q9C1B0)
   enzyme: isotrichodiol 3-hydroxylase [Fusarium sporotrichioides], encoded by Tri4 (Q12612)
6. isotrichotriol + H2O => trichotriol (spontaneous)
7. trichotriol => isotrichodermol + 2 H2O (spontaneous)
8. isotrichodermol + acetyl-CoA => isotrichodermin + coenzyme A (EC 2.3.1.-)
   enzyme: isotrichodermol 3-acetyltransferase [Gibberella zeae], encoded by Tri101 (O42692)
   enzyme: isotrichodermol 3-acetyltransferase [Fusarium sporotrichioides], encoded by Tri101 (O94197)
9. isotrichodermin + a reduced [NADPH-hemoprotein reductase] + oxygen => 15-decalonectrin + an oxidized [NADPH-hemoprotein reductase] + H2O (EC 1.14.14.-)
   enzyme: isotrichodermin 15-hydroxylase [Fusarium sporotrichioides], encoded by Tri11 (O13317)
10. 15-decalonectrin + acetyl-CoA => calonectrin + coenzyme A (EC 2.3.1.-)
   enzyme: 15-decalonectrin acetyltransferase [Gibberella zeae], encoded by Tri3 (Q8NIH7)
   enzyme: 15-decalonectrin acetyltransferase [Fusarium sporotrichioides], encoded by Tri3 (Q00857)
11. calonectrin + a reduced [NADPH-hemoprotein reductase] + oxygen => 3,15-diacetoxyscirpenol + an oxidized [NADPH-hemoprotein reductase] + H2O (EC 1.14.14.-)
   enzyme: calonectrin 4-hydroxylase [Fusarium sporotrichioides], encoded by Tri13 (Q9C1I4)
12. 3,15-diacetoxyscirpenol + acetyl-CoA => 3,4,15-triacetoxyscirpenol + coenzyme A (EC 2.3.1.-)
   enzyme: 3,15-diacetylscirpenol 4-acetyltransferase [Fusarium sporotrichioides], encoded by Tri7 (Q9C1B8)
13. 3,4,15-triacetoxyscirpenol + 2 reduced [NADPH-hemoprotein reductase] + 2 oxygen => 7,8-dihydroxy-3,4,15-triacetoxyscirpenol + 2 oxidized [NADPH-hemoprotein reductase] + 2 H2O (EC 1.14.14.-)
   enzyme: 3,4,15-triacetoxyscirpenol 7,8-dihydroxylase [Gibberella zeae], encoded by Tri1 (Q7Z886)
14. 7,8-dihydroxy-3,4,15-triacetoxyscirpenol => 3,4,15-triacetylnivalenol
   no enzyme is linked to this step in the database
15. calonectrin + 2 reduced [NADPH-hemoprotein reductase] + 2 oxygen => 7,8-dihydroxycalonectrin + 2 oxidized [NADPH-hemoprotein reductase] + 2 H2O (EC 1.14.14.-)
   enzyme: calonectrin 7,8-dihydroxylase [Gibberella zeae], encoded by Tri1 (Q7Z886)
   follows step 10
16. 7,8-dihydroxycalonectrin => 3,15-acetyldeoxynivalenol
   no enzyme is linked to this step in the database
17. 3,15-acetyldeoxynivalenol + a reduced [NADPH-hemoprotein reductase] + oxygen => 3,15-diacetylnivalenol + an oxidized [NADPH-hemoprotein reductase] + H2O (EC 1.14.14.-)
   enzyme: 3,15-diacetyldeoxynivalenol 4-hydroxylase, encoded by Tri13 (Q8X134)
18. 3,15-diacetylnivalenol + acetyl-CoA => 3,4,15-triacetylnivalenol + coenzyme A (EC 2.3.1.-)
   enzyme: 3,15-diacetylnivalenol 4-acetyltransferase, encoded by Tri7 (Q96W92)
19. 3,4,15-triacetylnivalenol + H2O => 4,15-diacetylnivalenol + acetate + H+ (EC 3.1.1.-)
   enzyme: 3,4,15 triacetylnivalenol C-3 esterase, encoded by Tri8 (E9NX41)
   follows step 14
20. 4,15-diacetylnivalenol + H2O => 4-acetylnivalenol + acetate + H+ (EC 3.1.1.-)
   enzyme: 4,15-diacetylnivalenol 15-esterase, gene not recorded
21. 4-acetylnivalenol + H2O => nivalenol + acetate + H+ (EC 3.1.1.-)
   no enzyme is linked to this step in the database
22. 3,4,15-triacetoxyscirpenol + a reduced [NADPH-hemoprotein reductase] + oxygen => 3-acetylneosolaniol + an oxidized [NADPH-hemoprotein reductase] + H2O (EC 1.14.14.-)
   enzyme: 3,4,15-triacetoxyscirpenol 8-hydroxylase [Fusarium sporotrichioides], encoded by Tri1 (Q8J127)
   follows step 12
23. 3-acetylneosolaniol + isovaleryl-CoA => 3-acetyl T-2 toxin + coenzyme A (EC 2.3.1.-)
   enzyme: 3-acetylneosolaniol 8-isovaleryltransferase [Fusarium sporotrichioides], encoded by Tri16 (Q86Z65)
24. 3-acetyl T-2 toxin + H2O => T-2 toxin + acetate + H+ (EC 3.1.1.-)
   enzyme: 3-acetyl T-2 toxin C-3 esterase [Fusarium sporotrichioides], encoded by Tri8 (O94088)
25. 3,15-acetyldeoxynivalenol + H2O => 3-acetyldeoxynivalenol + acetate + H+ (EC 3.1.1.-)
   enzyme: 3,15-acetyldeoxynivalenol C-15 esterase, encoded by Tri8 (E9NX40)
   follows step 16
26. 3-acetyldeoxynivalenol + H2O => deoxynivalenol + acetate + H+ (EC 3.1.1.-)
   no enzyme is linked to this step in the database
27. 3,15-acetyldeoxynivalenol + H2O => 15-acetyldeoxynivalenol + acetate + H+ (EC 3.1.1.-)
   enzyme: 3,15-acetyldeoxynivalenol C-3 esterase [Fusarium graminearum GZ3639], encoded by Tri8 (Q96W85)
   follows step 16
28. 15-acetyldeoxynivalenol + H2O => deoxynivalenol + acetate + H+ (EC 3.1.1.-)
   no enzyme is linked to this step in the database
29. isotrichodiol => 12,13-epoxytrichothec-9-ene + H2O (spontaneous)
   follows step 4
30. 12,13-epoxytrichothec-9-ene + a reduced [NADPH-hemoprotein reductase] + oxygen => trichodermol + an oxidized [NADPH-hemoprotein reductase] + H2O (EC 1.14.14.-)
   enzyme: 12,13-epoxytrichothec-9-ene 4-hydroxylase [Trichoderma arundinaceum], encoded by tri11 (G0KYA9)
31. trichodermol + acetyl-CoA => trichodermin + coenzyme A (EC 2.3.1.-)
   enzyme: trichodermol 15-O-acetyltransferase [Trichoderma brevicompactum], encoded by tri3 (G0LNZ9)
32. trichodermol + 2,4,6 octatrienedioyl-CoA => harzianum A + coenzyme A (EC 2.3.1.-)
   enzyme: trichodermol 15-O-acyltransferase [Trichoderma arundinaceum], encoded by tri3 (G0KYB1)
   follows step 30

Genes (14): tri5, TRI5, Tri4, tri4, Tri101, Tri11, Tri3, Tri13, Tri7, Tri1, Tri8, Tri16, tri11, tri3

Pathway name: superpathway of trichothecene biosynthesis

Identifier: PWY-7715
Sub-pathways: calonectrin biosynthesis; deoxynivalenol biosynthesis; nivalenol biosynthesis; harzianum A and trichodermin biosynthesis; T-2 toxin biosynthesis
Expected taxonomic range: Fungi
